MNXR179133: tryptophan synthase (indoleglycerol phosphate)

Reaction: D-glyceraldehyde 3-phosphate + indole = C'-(3-Indolyl)-glycerol 3-phosphate
Not balanced or not checked.
Compounds:
- D-glyceraldehyde 3-phosphate (MNXM1372045; chebi:59776), C3H5O6P, charge -2, SMILES O=C[C@H](O)COP(=O)([O-])[O-]
- indole (MNXM735090; chebi:16881), C8H7N, charge 0, SMILES C1=CC2=C(C=C1)NC=C2
- C'-(3-Indolyl)-glycerol 3-phosphate (MNXM730765; seedM:cpd29667)
EC numbers: 4.2.1.20 (tryptophan synthase)

The same reaction in each source database:
- ModelSEED rxn30067 (tryptophan synthase (indoleglycerol phosphate); D-glyceraldehyde-3-phosphate lyase; TRPS3): C'-(3-Indolyl)-glycerol 3-phosphate = H+ + Glyceraldehyde3-phosphate + indol
- ModelSEED rxn35360 (D-glyceraldehyde-3-phosphate lyase; R_G3PL; tryptophan synthase (indoleglycerol phosphate)): C'-(3-Indolyl)-glycerol 3-phosphate = H+ + Glyceraldehyde3-phosphate + indol
